Treatment of Androgenetic Alopecia Using PRP to Target Dysregulated Mechanisms and Pathways
Treatment of Androgenetic Alopecia Using PRP to Target Dysregulated Mechanisms and Pathways. Rama Abdin, et al. Front Med (Lausanne). 2022;9:843127. PMC8965895, F2

Biochemistry of the Wnt/β-catenin signaling pathway and its crosstalk with androgen. (A) Constitutive phosphorylation of β-catenin by glycogen synthase kinase 3B (GSK-3B) and subsequent proteasomal degradation of β-catenin in the absence of Wnt ligand. (B) Binding of Wnt ligand to Frizzled and Low-Density Lipoprotein-Related Protein (LRP) and the resultant inactivation of GSK-3B and its phosphorylation of β-catenin, which is then translocated to the nucleus to initiate the transcription of target genes. (C) DHT-activated AR can recruit β-catenin as a coactivator to stimulate the expression of DKK1, a competitive antagonist of the Wnt/β-catenin signaling pathway. Crosstalk between DHT-activated AR and β-catenin thus leads to downregulation of β-catenin target genes.

Text mining of the figure suggests these Homo sapiens genes: LRP6, CTNNB1, AR, DKK1
